Subunit: MTHFD2
Organism: Homo sapiens

Complexes listed under this subunit:
- MTHFD2 x2 [PDB; PDB:9ita, PDB:6kg2, PDB:7ehj, PDB:6s4f, PDB:7ehm, PDB:6jid, PDB:9it3, PDB:9it6]